Automatic matches of the figure's words to Homo sapiens gene names (unchecked): AKTIP, MAGED2, RICTOR, AKT3, ATRX, TSC1, MDM4, RRAS, DAXX, RASSF1, RALGDS, TSC2, MTOR, RRAS2, PIK3CA, BRAF, MDM2, CDKN2A, KRAS, TGFBR2, PTEN, TGFBR1, HRAS, SMAD7, NF1, MAP2K2, MAPK1, MYCN, MAP2K1, VIPR2, EGFR, FOS, MTA1, MAP3K11, JUND, JUNB

Caption: Protein interactome involved in neuroendocrine neoplasm proliferation.Proliferative signaling includes a tightly regulated signaling interactome (including RAS/RAF, MAPK, and PI3K/Akt). The number and extent of linkages illustrates the potential for pathway cross-activation and redundancy in signaling. CCND1 (cyclin D1) represents a nexus focus involved in regulation of G1/S transition during the cell cycle. Known mutations in the interactome are identified (red); the size being reflective of the frequency of mutations (ie, MEN1/ATRX/DAXX mutations occur in 40%–50%, mTOR ∼15%, P27KIP1 ∼10%). These are largely peripherally localized (except for P27, regulator of G1 progression), which is consistent with their known tumor-suppressor function. Targeting the somatostatin receptor family has clinical utility as an antiproliferative strategy, but there is no direct link between these receptors and proliferative signaling pathways. Because these somatostatin receptors interact with protein kinase C, this may provide a potential link by indirect inhibition of mitogen-activated protein kinase (MAPK) signaling. Current data renders it unlikely that somatostatin inhibitory effects are transduced via proliferative signaling inhibition. Created with protein/transcripts identified in neuroendocrine neoplasms and String 9.1.
Paper: Decoding the Molecular and Mutational Ambiguities of Gastroenteropancreatic Neuroendocrine Neoplasm Pathobiology. Mark Kidd, et al. Cell Mol Gastroenterol Hepatol. 2015 Mar;1(2):131-153. PMC5301133, F4
Pathway figure: Protein interactome involved in neuroendocrine neoplasm proliferation.Proliferative signaling includes a tightly regulated signaling interactome (including RAS/RAF, MAPK, and PI3K/Akt)
